Amfr: innate immunity interactions
Curated in InnateDB. Organism: Mus musculus.

Amfr interacts with Derl2 (physical association). anti tag coimmunoprecipitation, epithelial cell, embryonic kidney cell line, PMID 18216283
CFTR interacts with Amfr (physical association). anti tag coimmunoprecipitation, epithelial cell, embryonic kidney cell line, PMID 18216283
Derl1 interacts with Amfr (physical association). anti tag coimmunoprecipitation, epithelial cell, embryonic kidney cell line, PMID 18216283
RNF5 interacts with Amfr (physical association). anti tag coimmunoprecipitation, epithelial cell, embryonic kidney cell line, PMID 18216283